Published model T_Maritima: Mannan Metabolism
Organism: Thermotoga maritima MSB8
13 reactions and 6 genes.
The model file names no subsystems; reactions are grouped by the subsystem or pathway that their identifiers have in BiGG, VMH, KEGG or MetaCyc, so a group may be only a fragment of its pathway.

reaction | equation | compartment | EC | gene rule | PMID
GALMAN4: hydrolysis of galactomannan | galactomannan(n=4 repeat units mannose, alpha-1,4 man) + 3 H2O -> D-Galactose + 3 D-Mannose | cytoplasm | - | TM_1751 and TM_1752 and TM_1192 and TM_1624 | -
GALMAN6: hydrolysis of galactomannan | galactomannan(n=6 repeat units mannose, alpha-1,4 man) + 5 H2O -> 2 D-Galactose + 4 D-Mannose | cytoplasm | - | TM_1751 and TM_1752 and TM_1192 and TM_1624 | -
GALMAN600a_e: hydrolysis of galactomannan (extracellular) | galactomannan (n=600 repeat units mannose, alpha-1,4 man) + 149 H2O -> 150 galactomannan(n=4 repeat units mannose, alpha-1,4 man) | extracellular | - | TM_1227 | -
GALMAN600b_e: hydrolysis of galactomannan (extracellular) | galactomannan (n=600 repeat units mannose, alpha-1,4 man) + 99 H2O -> 100 galactomannan(n=6 repeat units mannose, alpha-1,4 man) | extracellular | - | TM_1227 | -
GALMAN600c_e: hydrolysis of galactomannan (extracellular) | galactomannan (n=600 repeat units mannose, alpha-1,4 man) + 124 H2O -> 75 galactomannan(n=4 repeat units mannose, alpha-1,4 man) + 50 galactomannan(n=6 repeat units mannose, alpha-1,4 man) | extracellular | - | TM_1227 | -
GLCMAN4: hydrolysis of glucomannan | glucomannan (n=4 repeat units, glc beta-1,4 man) + 3 H2O -> D-Glucose + 3 D-Mannose | cytoplasm | - | TM_1751 and TM_1752 and TM_1624 | -
GLCMAN6: hydrolysis of glucomannan | glucomannan (n=6 repeat units, glc beta-1,4 man) + 5 H2O -> 2 D-Glucose + 4 D-Mannose | cytoplasm | - | TM_1751 and TM_1752 and TM_1624 | -
GLCMAN600a_e: hydrolysis of glucomannan (extracellular) | glucomannan (n=600 repeat units, glc beta-1,4 man) + 149 H2O -> 150 glucomannan (n=4 repeat units, glc beta-1,4 man) | extracellular | - | TM_0305 and TM_1227 | -
GLCMAN600b_e: hydrolysis of glucomannan (extracellular) | glucomannan (n=600 repeat units, glc beta-1,4 man) + 99 H2O -> 100 glucomannan (n=6 repeat units, glc beta-1,4 man) | extracellular | - | TM_0305 and TM_1227 | -
GLCMAN600c_e: hydrolysis of glucomannan (extracellular) | glucomannan (n=600 repeat units, glc beta-1,4 man) + 124 H2O -> 75 glucomannan (n=4 repeat units, glc beta-1,4 man) + 50 glucomannan (n=6 repeat units, glc beta-1,4 man) | extracellular | - | TM_0305 and TM_1227 | -
MANA3: mannase | H2O + mannotetraose -> D-Mannose + mannotriose (beta-1,4) | cytoplasm | - | TM_1624 | -
MANA2: mannase | H2O + mannotriose (beta-1,4) -> D-Mannose + Mannobiose (beta-1,4) | cytoplasm | - | TM_1624 | -
MANA1: mannase | H2O + Mannobiose (beta-1,4) -> 2 D-Mannose | cytoplasm | - | TM_1624 | -